Pathway figure: Normal metabolic pathway of APOB in the body
Paper: Current and Emerging Issues in Familial Hypobetalipoproteinemia-related Steatotic Liver Diseases. Tian-Wen Lou, et al. J Clin Transl Hepatol. 2025 Dec 28;13(12). PMC12745358, F1
Candidate Homo sapiens genes, from OCR of the figure and alias matching: APOB, LPL, LDLR

Caption: Under physiological conditions, newly synthesized APOB-100 in hepatocytes is processed in the endoplasmic reticulum and Golgi. Lipids such as triglycerides, cholesterol esters, and phospholipids are added to form VLDL. This process is regulated by lipid availability and microsomal triglyceride transfer protein activity, which is an endoplasmic reticulum–resident chaperone essential for APOB lipidation. In the blood, VLDL is converted to IDL and LDL by interacting with tissue lipoprotein lipase and gradually releasing triglycerides. These particles are ultimately cleared by the LDL receptor on the surface of hepatocytes. In the intestine, APOB -48 packages dietary lipids into chylomicrons. After lymphatic secretion, chylomicrons enter the blood, where LPL converts them to remnant particles. These remnants (containing APOB-48) are cleared by the hepatic LDL receptor and LDL receptor-related protein. APOB, apolipoprotein B; CMs, chylomicrons; CM remnant, chylomicron remnant; VLDL, very low-density lipoprotein; IDL, intermediate-density lipoprotein; LDL, low-density lipoprotein; LPL, lipoprotein lipase; HL, hepatic lipase
